Euphol (cpd05531) in ModelSEED biochemistry

formula C30H50O, charge 0, mass 426.0; SMILES CC(C)=CCC[C@@H](C)[C@@H]1CC[C@]2(C)C3=C(CC[C@@]12C)[C@@]1(C)CC[C@H](O)C(C)(C)[C@@H]1CC3; InChIKey CAHGCLMLTWQZNJ-WZLOIPHISA-N

KEGG C08624

Formed in:
- Squalene 2,3-oxide => Euphol (rxn11887)
Consumed in:
- Euphol => Azadirachtin (rxn11888)